Sustentacular cells, decrease
Key event 1870, AOP-Wiki

Level of organisation: Cellular
Cell type: sustentacular cell
Organ: nose epithelium
Upstream events: Increased SARS-CoV-2 production
Downstream events: impaired olfactory function (anosmia); olfactory sensory neurons, decrease

Part of:
- SARS-CoV-2 infection of olfactory epithelium leading to impaired olfactory function (short-term anosmia) (AOP 394, as key event)

How it works:
Biological state: The sustentacular cells are one of the major non neuronal cellular constituents of the olfactory epithelium (OE). The olfactory sustentacular cells are believed to be partly epithelial and partly glial (Liang, 2020).
Biological compartment: The sustentacular cells are located in the OE.
General role in the biology: The sustentacular cells provide mechanical strength to the olfactory epithelium, generate the olfactory binding protein, and support the other cells with nutrients (Choi and Goldstein, 2018). Sustentacular cells are responsible for the maintenance of the ion and water balance within the olfactory epithelium (Suzuki et al., 2000). Sustentacular cells provide support to olfactory sensory neurons by maintaining ion balance (Vogalis, 2005).
Sustentacular cells have been proposed to be involved in peripheral processing of odorants in multiple ways:
- appear to endocytose (clear) the odorant-binding proteins after signal transduction at the neurons’ cilia to allow the next round of odorant receptor binding, thereby increasing sensitivity (Heydel et al., 2013; Strotmann and Breer 2011).
- express multiple CYP450-family monooxygenases, which hydroxylate and help to remove toxic volatiles (Heydel et al., 2013).
- supply neuronal cilia with some of the glucose required to meet the high energy demands of the olfactory transduction cascade (Cooper et al., 2020; Villar et al., 2017).
- maintain the structural integrity of the olfactory epithelium (Bryche et al., 2020; Jia et al., 2010).
- are closely associated, both metabolically and functionally, with olfactory neurons and with odorant signal transduction. (Butowt and von Bartheld, 2020)

References:
Butowt, R., and von Bartheld, C. S. (2020). Anosmia in COVID-19: underlying mechanisms and assessment of an olfactory route to brain infection. Neuroscientist doi: 10.1177/1073858420956905
Bryche B, St Albin A, Murri S, Lacôte S, Pulido C, Ar Gouilh M, Lesellier S, Servat A, Wasniewski M, Picard-Meyer E, Monchatre-Leroy E, Volmer R, Rampin O, Le Goffic R, Marianneau P, Meunier N. Massive transient damage of the olfactory epithelium associated with infection of sustentacular cells by SARS-CoV-2 in golden Syrian hamsters. Brain Behav Immun. 2020 Oct;89:579-586. doi: 10.1016/j.bbi.2020.06.032. Epub 2020 Jul 3. PMID: 32629042; PMCID: PMC7332942.
Torabi A., Mohammadbagheri E., Akbari Dilmaghani N., Bayat A.H., Fathi M., Vakili K., Alizadeh R., Rezaeimirghaed O., Hajiesmaeili M., Ramezani M., Simani L., Aliaghaei A. Proinflammatory cytokines in the olfactory mucosa result in COVID-19 induced anosmia. ACS Chem. Neurosci. 2020